GHRHR (Homo sapiens): relations recorded in Comparative Toxicogenomics Database
Gene-to-gene relations here were derived automatically, often by joining two papers through a shared chemical. They need not mean that one gene acts on the other.

GHRHR has its expression controlled by ESR2 [PMID 20404318].
GHRHR is affected by 17beta-estradiol [PMID 20404318]; CGP 52608 [PMID 28238834]; Phosphorus [PMID 17715259]; benzo[a]pyrene [PMID 27901495, 32234424]; butanal [PMID 26079696]; cadmium atom [PMID 35301059]; clothianidin [PMID 31626844]; folic acid [PMID 21867686]; tebuconazole [PMID 30458266].
GHRHR is in a complex with RORA.